beta-Butoxyethyl nicotinate
KEGG compound C13138
Also called: Nicoboxil

Properties:
Formula: C12H17NO3
Exact mass: 223.1208
Mol weight: 223.2683

Comment:
Same as: D01677

Cross-references:
CAS: 13912-80-6
PubChem: 585202
ChEBI: 32322
NIKKAJI: J8.458A
